Organism: Escherichia coli K-12 MG1655
Source: EcoCyc 27.1

Reactions in order:
1. sensor histidine kinase BaeS [membrane] + ATP [in] => BaeS-N-phospho-L-histidine [membrane] + ADP [in] (EC 2.7.13.3; location: inner membrane (sensu Gram-negative Bacteria))
   no enzyme is linked to this step in the database
2. DNA-binding transcriptional activator BaeR [cytosol] + BaeS-N-phospho-L-histidine [inner membrane] => DNA-binding transcriptional activator BaeR-phosphorylated [cytosol] + sensor histidine kinase BaeS [inner membrane] (EC 2.7.99)
   no enzyme is linked to this step in the database

Genes (2): baeR, baeS

Pathway name: BaeSR Two-Component Signal Transduction System

Identifier: PWY0-1481
Synonyms: BaeSR; BaeSR system
Pathway class: Signal transduction pathways
Evidence: experimental
References: PMID 12366850, 15686558, 24999585, 17884222, 15522865, 31799211, 21515766, 33172971, 8282725, 12354228

Summary:
In E. coli K-12, two component systems sense and respond to changes in environmental conditions. Typically, a membrane associated sensor kinase autophosphorylates in response to an environmental signal. The sensor kinase then transfers a phosphoryl group to a response regulator (RR) which thus activated, effects a response. The majority of RRs in E. coli are transcription factors.

The BaeSR two-component system comprises BaeS - the membrane associated sensor kinase - and BaeR - the cytoplasmic response regulator. [PMID 8282725]. The BaeSR system induces expression of spy in response to envelope stresses such as spheroblast formation or misfolded pilus subunits, leading to the suggestion that BaeSR is an envelope stress response pathway [PMID 12354228, 19763168]. baeS and baeR form an operon with the multidrug resistance cluster mdtABCD and BaeR binds to and stimulates the transcriptional activity of the mdtA promoter [PMID 12107134]. Overexpression of BaeR results in increased resistance to novobiocin and deoxycholate [PMID 12107134, 12107133] but this phenotype is not dependent on the presence of BaeS [PMID 12107134].

The BaeSR system supports survival against the Vibrio cholerae type 6 secretion system (T6SS) effector TseH [PMID 32094588].
